Ortholog: tRNA wybutosine-synthesizing protein 4
KEGG ortholog K15451
Symbol: PPM2, LCMT2, TYW4
EC: 2.1.1.290, 2.3.1.231

## Reactions catalysed
* 7-[(3S)-(3-Amino-3-carboxypropyl)]wyosine in tRNA(Phe) + S-Adenosyl-L-methionine <=> 7-[(3S)-3-Amino-3-(methoxycarbonyl)propyl]wyosine in tRNA(Phe) + S-Adenosyl-L-homocysteine (R10586)
* 7-[(3S)-3-Amino-3-(methoxycarbonyl)propyl]wyosine in tRNA(Phe) + S-Adenosyl-L-methionine + CO2 <=> Wybutosine in tRNA(Phe) + S-Adenosyl-L-homocysteine (R10587)

## Functional classification
* KEGG Orthology (KO) > Brite Hierarchies > Protein families: genetic information processing > Transfer RNA biogenesis
* Enzymes > 2. Transferases > 2.1  Transferring one-carbon groups > 2.1.1  Methyltransferases > 2.1.1.290  tRNAPhe [7-(3-amino-3-carboxypropyl)wyosine37-O]-methyltransferase
* Enzymes > 2. Transferases > 2.3  Acyltransferases > 2.3.1  Transferring groups other than aminoacyl groups > 2.3.1.231  tRNAPhe {7-[3-amino-3-(methoxycarbonyl)propyl]wyosine37-N}-methoxycarbonyltransferase
* Transfer RNA biogenesis > Eukaryotic type > tRNA modification factors > Methyltransferases

## Genes in model organisms
* Homo sapiens (human): LCMT2
* Mus musculus (house mouse): Lcmt2
* Saccharomyces cerevisiae (budding yeast): PPM2
* Arabidopsis thaliana (thale cress): SBI1
* Rattus norvegicus (rat): Lcmt2
* Danio rerio (zebrafish): lcmt2
* Schizosaccharomyces pombe (fission yeast): ppm2
* Oryza sativa japonica (Japanese rice): 4340066

## Cross-references
* GO: 0008175

## References
* Noma A et al. Biosynthesis of wybutosine, a hyper-modified nucleoside in eukaryotic phenylalanine tRNA. EMBO J 25:2142-54 (2006) doi:10.1038/sj.emboj.7601105
